LIP2, lipoyltransferase 2 (Arabidopsis thaliana)
================================================

Lipid-related gene in the LIPID MAPS Proteome Database (LMP010693). Gene ID 839462. UniProt Q9SXP7.

Synonyms: lipoyltransferase 2
Alternate names: lipoyltransferase 2
EC Number: 2.3.1.181
Summary: Lipoyltransferase, located in mitochondria but not found in chloroplasts
Catalytic Activity: Octanoyl-[acyl-carrier-protein] + protein = protein N(6)-(octanoyl)lysine + [acyl-carrier-protein].
Function: Catalyzes the transfer of endogenously produced octanoic acid from octanoyl-acyl-carrier-protein onto the lipoyl domains of lipoate-dependent enzymes. Lipoyl-ACP can also act as a substrate although octanoyl-ACP is likely to be the physiological substrate (Probable). {ECO:0000305 PubMed:11427685}.
Pathway: Protein modification; protein lipoylation via endogenous pathway; protein N(6)-(lipoyl)lysine from octanoyl-[acyl-carrier- protein]: step 1/2.
Similarity: Belongs to the LipB family. {ECO:0000305}.
Similarity: Contains 1 BPL/LPL catalytic domain. {ECO:0000255 PROSITE-ProRule:PRU01067}.
Tissue Specificity: Expressed in leaves. {ECO:0000269 PubMed:11427685}.
KEGG pathways: Lipoic acid metabolism; Metabolic pathways
BioCyc pathways: lipoate biosynthesis and incorporation I
GO function: lipoyl(octanoyl) transferase activity (IDA); lipoyltransferase activity (IGI); octanoyltransferase activity (IEA)
GO process: lipoate biosynthetic process (IEA); lipoate metabolic process (IGI); protein lipoylation (IDA)
GO component: mitochondrion (IDA)
Domains: Biotin/lipoate A/B protein ligase; Octanoyltransferase; Octanoyltransferase, conserved site